Candidate Homo sapiens genes, from OCR of the figure and alias matching: TGFB1, COL1A2, TGFB3, TGFB2, COL1A1

Caption: Hypothesis for the regulation, by CCN3, of CCN2 and collagen in fibrosis. Solid arrows show the current paradigm for up-regulation of ECM accumulation and fibrosis by TGF-β and CCN2. Dashed arrows show the pathway identified in the present work. Red arrows depict the effect (positive or negative) of the molecule on the further downstream elements. Currently unknown are factors that may induce endogenous CCN3 in renal disease or fibrosis.
Paper: CCN3 (NOV) Is a Negative Regulator of CCN2 (CTGF) and a Novel Endogenous Inhibitor of the Fibrotic Pathway in an in Vitro Model of Renal Disease. Bruce L. Riser, et al. Am J Pathol. 2009 May;174(5):1725-1734. PMC2671261, F10
Pathway figure: Hypothesis for the regulation, by CCN3, of CCN2 and collagen in fibrosis
